Pathway: D-tagatose 6-phosphate degradation
Organism: Escherichia coli (strain ATCC 8739 / DSM 1576 / NBRC 3972 / NCIMB 8545 / WDCM 00012 / Crooks)

Class: Carbohydrate metabolism

Sub-pathway: D-glyceraldehyde 3-phosphate and glycerone phosphate from D-tagatose 6-phosphate
Step 2 of 2: D-tagatose-1,6-bisphosphate aldolase subunit GatY, gene gatY (EcolC_1551), UniProt B1IYY4, EC 4.1.2.40
  D-tagatofuranose 1,6-bisphosphate = D-glyceraldehyde 3-phosphate + dihydroxyacetone phosphate [RHEA:22948]
  Cofactors: Zn(2+)
  Evidence for the pathway: by sequence model
Step 2 of 2: D-tagatose-1,6-bisphosphate aldolase subunit GatZ, gene gatZ (EcolC_1552), UniProt B1IYY5
  Function: Component of the tagatose-1,6-bisphosphate aldolase GatYZ that is required for full activity and stability of the Y subunit. Could have a chaperone-like function for the proper and stable folding of GatY. When expressed alone, GatZ does not show any aldolase activity. Is involved in the catabolism of galactitol.
  Evidence for the pathway: by sequence model
Step 2 of 2: D-tagatose-1,6-bisphosphate aldolase subunit KbaY, gene kbaY (EcolC_0561), UniProt B1IRH9, EC 4.1.2.40
  D-tagatofuranose 1,6-bisphosphate = D-glyceraldehyde 3-phosphate + dihydroxyacetone phosphate [RHEA:22948]
  Cofactors: Zn(2+)
  Evidence for the pathway: by sequence model
Step 2 of 2: D-tagatose-1,6-bisphosphate aldolase subunit KbaZ, gene kbaZ (EcolC_0568), UniProt B1IRI6
  Function: Component of the tagatose-1,6-bisphosphate aldolase KbaYZ that is required for full activity and stability of the Y subunit. Could have a chaperone-like function for the proper and stable folding of KbaY. When expressed alone, KbaZ does not show any aldolase activity.
  Evidence for the pathway: by sequence model
